Calculated Mechanism for Indoline Formation
Catalytic Synthesis of Indolines by Hydrogen Atom Transfer to Cobalt(III)–Carbene Radicals. Alexander S. Karns, et al. Chemistry. 2018 Apr 6;24(20):5253-5258. PMC5915749, F3

Calculated Mechanism for Indoline Formation. a) DFT‐D3 calculated (Turbomole BP86, def2‐TZVP) free energies (ΔG 298K° in kcal mol−1) for the proposed reaction pathway. Energies of all intermediates are reported with respect to species A as the reference point (barriers for the transition states are reported in between brackets). b) Spin density plot of intermediate C showing maximum spin density at the carbene carbon. c) Spin density plot of intermediate D after the 1,5‐HAT step showing maximum spin density on the benzylic carbon and some delocalization over the adjacent phenyl ring.

Automatic matches of the figure's words to Homo sapiens gene names (unchecked): BOC
